MNXR205078: reaction in the MetaNetX namespace

Reaction: Fatty-Acid-Ld-Pc-Pool (MNXM1563675) + lysophosphatidylcholine (MNXM1564021) = Phosphatidylcholine (MNXM1564056) + H2O (WATER)
Not balanced or not checked.

The same reaction in each source database:
- VMH HMR_0463: Water + Phosphatidylcholine => lysophosphatidylcholine + Fatty-Acid-Ld-Pc-Pool
- VMH HMR_0630: Water + Phosphatidylcholine => lysophosphatidylcholine + Fatty-Acid-Ld-Pc-Pool
- VMH HMR_5254: Water + Phosphatidylcholine => lysophosphatidylcholine + Fatty-Acid-Ld-Pc-Pool
